# Hook2-Vps41 complex

Organism: Homo sapiens
Source: CORUM
Cell line: human embryonic kidney 293T cells
Purification: anti tag coimmunoprecipitation
Reference: PMID 18799622

FTS and Hook proteins associate with class B and class C components of the HOPS complex.

Subunits (2):
- HOOK2 (hook microtubule tethering protein 2): Protein Hook homolog 2
- VPS41 (VPS41 subunit of HOPS complex): Vacuolar protein sorting-associated protein 41 homolog

Functions: endosomal transport
